Curated chemical-gene interactions, Comparative Toxicogenomics Database
Organism: Homo sapiens

The compound results in decreased activity of protein:
- ABCB1 (PMID 11836167)
- AKR1C3 (PMID 33025066)
- FGFR3 (PMID 16091734)
- FLT3 (PMID 21980431)

The compound results in decreased expression of protein:
- GYPA (PMID 19573588)

The compound results in increased expression of protein:
- MPL (PMID 19573588)

Interactions in context:
- the compound inhibits the reaction [AKR1C3 protein results in decreased susceptibility to Daunorubicin] (PMID 33025066)
- the compound inhibits the reaction [AKR1C3 protein results in increased metabolism of Daunorubicin] (PMID 33025066)
- the compound promotes the reaction [Loratadine results in increased activity of CASP3 protein] (PMID 20570632)
- the compound promotes the reaction [Terfenadine results in increased activity of CASP3 protein] (PMID 20570632)
- the compound inhibits the reaction [EGF protein inhibits the reaction [Resveratrol results in increased phosphorylation of and results in increased activity of and results in increased localization of TP53 protein]] (PMID 15542774)
- FLT3 protein results in decreased susceptibility to the compound (PMID 21980431)
- the compound inhibits the reaction [KIT protein polymorphism results in increased expression of HMOX1 protein] (PMID 17420286)
- the compound results in increased expression of and results in increased localization of ITGB3 protein (PMID 19573588)
- the compound affects the reaction [Resveratrol results in increased phosphorylation of and results in increased activity of and results in increased localization of MAPK1 protein] (PMID 15542774)
- the compound affects the reaction [Resveratrol results in increased phosphorylation of and results in increased activity of and results in increased localization of MAPK3 protein] (PMID 15542774)
- the compound affects the reaction [Resveratrol results in increased phosphorylation of and results in increased activity of and results in increased localization of TP53 protein] (PMID 15542774)

Effects on cell and tissue processes:
- the compound results in increased activation of cysteine-type endopeptidase activity involved in apoptotic process, in Hepatocytes, Cells, Cultured (PMID 29655783)
- the compound promotes the reaction [(+)-JQ1 compound results in increased apoptotic process], in Mast Cells, Cell Line, Tumor (PMID 26055303)
- the compound results in decreased ATP biosynthetic process, in Hepatocytes, Cells, Cultured (PMID 29655783)
- the compound promotes the reaction [(+)-JQ1 compound results in decreased cell population proliferation], in Mast Cells, Cell Line, Tumor (PMID 26055303)
- the compound promotes the reaction [Daunorubicin results in decreased cellular metabolic process], in Macrophages, Cell Line, Tumor (PMID 33025066)
- the compound inhibits the reaction [[AKR1C3 protein affects daunorubicin metabolic process] which results in increased metabolism of Daunorubicin], in HCT116 Cells (PMID 33025066)
- the compound results in increased daunorubicin transport, in Macrophages, Cell Line, Tumor (PMID 33025066)
- [the compound results in increased daunorubicin transport] which results in increased uptake of Daunorubicin, in Macrophages, Cell Line, Tumor (PMID 33025066)
- the compound results in increased negative regulation of cell population proliferation, in K562 Cells (PMID 19573588)
- the compound results in increased negative regulation of cell population proliferation, in Cell Line, Tumor (PMID 19573588)
- [[the compound results in increased xenobiotic transport] which results in increased transport of Daunorubicin] which results in increased nuclear transport, in Macrophages, Cell Line, Tumor, Cell Nucleus (PMID 33025066)
- the compound results in increased positive regulation of apoptotic process, in Cell Line, Tumor (PMID 19573588)
- the compound results in increased positive regulation of megakaryocyte differentiation, in K562 Cells (PMID 19573588)
- the compound results in increased xenobiotic transport, in Macrophages, Cell Line, Tumor (PMID 33025066)
- [the compound results in increased xenobiotic transport] which results in increased transport of Daunorubicin, in Macrophages, Cell Line, Tumor, Cell Nucleus (PMID 33025066)

Compound: midostaurin (MeSH C059539)
